Protein: TEAD4 (TEA domain transcription factor 4)
Species: Homo sapiens
Database: PhosphoSitePlus regulatory sites
Protein type: DNA-binding; Transcription factor
UniProt: Q15561

Modified sites with a known effect (1):
- S322 phosphorylation: GVSSQYEsPENMIIT | domain YBD | function: activity, induced | note: Mutation of S315 to alanine reduced alpha1-adrenergic activation of TEF-3. | PMID 10764782
